plxna1b (ZFIN:ZDB-GENE-061007-1)
Organism: Danio rerio
Type: Gene Ontology causal activity model

Annotated activities:
- plxna1b acts causally upstream of or within sprouting angiogenesis [mutant phenotype: PMID 27506939]
- plxna1b acts causally upstream of or within wound healing [mutant phenotype: PMID 27452696]